Target: NME7
Organism: Homo sapiens
Identifier: Q9Y5B8
Protein name: Nucleoside diphosphate kinase 7

Regulation collected from pathway and interaction resources:
1. AR (Androgen receptor) induces transcription of NME7 [DoRothEA-A, DoRothEA-reviews, HTRIdb, DoRothEA confidence A; PMID 17721441, 20610535]
2. E2F4 (Transcription factor E2F4) regulates transcription of NME7 [HTRIdb; PMID 17531812]
3. FOXP3 (Forkhead box protein P3) regulates transcription of NME7 [HTRIdb; PMID 20554955]
4. Binding partners, no direction known: CCHCR1 [HuRI, IntAct; PMID 25416956, 32296183]; CDC42EP2 [HuRI, IntAct; PMID 25416956, 32296183]; CEP72 [HuRI, IntAct; PMID 25416956, 27107012, 31515488, 32296183]; CFAP141 [HINT, HuRI, IntAct; PMID 33961781, 36191189, 25416956, 32296183]; FKBP6 [HPRD, HuRI, IntAct, SPIKE; PMID 16189514, 32296183]; FOSL1 [HuRI, IntAct; PMID 21516116, 25416956, 32296183]; IKZF1 [HuRI, IntAct; PMID 27107012, 32296183]; KRT18 [HPRD, HuRI, IntAct, SPIKE; PMID 16189514, 32296183]; LNX1 [HuRI, IntAct; PMID 25416956, 29892012, 32296183]; NAB2 [HuRI, IntAct; PMID 25416956, 32296183]; NT5C2 [HPRD, IntAct, SPIKE; PMID 16189514, 25416956]; SYCE1 [HuRI, IntAct; PMID 25416956, 32296183]; TCHP [HPRD, HuRI, IntAct, SPIKE; PMID 16189514, 25416956, 31515488, 32296183, 17145710]; TNIP1 [HuRI, IntAct; PMID 21516116, 21988832, 25416956, 32296183]; ZBTB48 [HuRI, IntAct; PMID 25416956, 32296183]; ZNF263 [HPRD, SPIKE; PMID 16189514]

Intercellular roles and location: intracellular